AMP biosynthesis via salvage pathway in Escherichia coli O17:K52:H18 (strain UMN026 / ExPEC)

Class: Purine metabolism

Sub-pathway: AMP from ADP
Step 1 of 1: Adenylate kinase, gene adk (ECUMN_0513), UniProt B7N927, EC 2.7.4.3
  AMP + ATP = 2 ADP [RHEA:12973]
  Location: Cytoplasm
  Evidence for the pathway: by sequence model

Sub-pathway: AMP from adenine
Step 1 of 1: Adenine phosphoribosyltransferase, gene apt (ECUMN_0508), UniProt B7N922, EC 2.4.2.7
  AMP + diphosphate = 5-phospho-alpha-D-ribose 1-diphosphate + adenine [RHEA:16609]
  Location: Cytoplasm
  Function: Catalyzes a salvage reaction resulting in the formation of AMP, that is energically less costly than de novo synthesis.
  Evidence for the pathway: by sequence model
